RHEA:22376: tRNA pseudouridine(38-40) synthase (part 3 of 3)

Enzyme classification: EC 5.4.99.12, tRNA pseudouridine(38-40) synthase
Equation: uridine(38/39/40) in tRNA = pseudouridine(38/39/40) in tRNA
Participants:
- uridine(38/39/40) in tRNA: GENERIC:10085; reactive part UMP residue (CHEBI:65315, position 38); reactive part UMP residue (CHEBI:65315, position 39); reactive part UMP residue (CHEBI:65315, position 40)
- pseudouridine(38/39/40) in tRNA: GENERIC:10087; reactive part psi-uridine residue (CHEBI:65314, position 38); reactive part psi-uridine residue (CHEBI:65314, position 39); reactive part psi-uridine residue (CHEBI:65314, position 40)
Reaction SMILES (left to right): *O[C@H]1[C@@H](O)[C@H](N2C=CC(=O)NC2=O)O[C@@H]1COP(*)(=O)[O-].*O[C@H]1[C@@H](O)[C@H](N2C=CC(=O)NC2=O)O[C@@H]1COP(*)(=O)[O-].*O[C@H]1[C@@H](O)[C@H](N2C=CC(=O)NC2=O)O[C@@H]1COP(*)(=O)[O-]>>*O[C@H]1[C@@H](O)[C@H](C2=CNC(=O)NC2=O)O[C@@H]1COP(*)(=O)[O-].*O[C@H]1[C@@H](O)[C@H](C2=CNC(=O)NC2=O)O[C@@H]1COP(*)(=O)[O-].*O[C@H]1[C@@H](O)[C@H](C2=CNC(=O)NC2=O)O[C@@H]1COP(*)(=O)[O-]
Status: approved, chemically balanced.
Gene Ontology function: GO:0160147 tRNA pseudouridine(38-40) synthase activity
Cross-references: EcoCyc TRNA-PSEUDOURIDINE-SYNTHASE-I-RXN; MetaCyc TRNA-PSEUDOURIDINE-SYNTHASE-I-RXN
Specific form of: a uridine in tRNA = a pseudouridine in tRNA (RHEA:54572)

- Pseudoalteromonas atlantica (strain T6c / ATCC BAA-1087): truA, tRNA pseudouridine synthase A (Q15VG2; by sequence model)
- Pseudoalteromonas translucida (strain TAC 125): truA, tRNA pseudouridine synthase A (Q3IF40; by sequence model)
- Pseudomonas aeruginosa (strain ATCC 15692 / DSM 22644 / CIP 104116 / JCM 14847 / LMG 12228 / 1C / PRS 101 / PAO1): truA, tRNA pseudouridine synthase A (O87016; by sequence model)
- Pseudothermotoga lettingae (strain ATCC BAA-301 / DSM 14385 / NBRC 107922 / TMO) (Thermotoga lettingae): truA, tRNA pseudouridine synthase A (A8F526; by sequence model)
- Psychromonas ingrahamii (strain DSM 17664 / CCUG 51855 / 37): truA, tRNA pseudouridine synthase A (A1SW72; by sequence model)
- Pyrobaculum aerophilum (strain ATCC 51768 / DSM 7523 / JCM 9630 / CIP 104966 / NBRC 100827 / IM2): truA, tRNA pseudouridine synthase A (Q8ZXR6; by sequence model)
- Pyrobaculum arsenaticum (strain DSM 13514 / JCM 11321 / PZ6): truA, tRNA pseudouridine synthase A (A4WHI1; by sequence model)
- Pyrobaculum calidifontis (strain DSM 21063 / JCM 11548 / VA1): truA, tRNA pseudouridine synthase A (A3MU09; by sequence model)
- Pyrobaculum islandicum (strain DSM 4184 / JCM 9189 / GEO3): truA, tRNA pseudouridine synthase A (A1RU12; by sequence model)
- Pyrobaculum neutrophilum (strain DSM 2338 / JCM 9278 / NBRC 100436 / V24Sta) (Thermoproteus neutrophilus): truA, tRNA pseudouridine synthase A (B1YAT9; by sequence model)
- Pyrococcus abyssi (strain GE5 / Orsay): truA, tRNA pseudouridine synthase A (Q9UZZ3; by sequence model)
- Pyrococcus furiosus (strain ATCC 43587 / DSM 3638 / JCM 8422 / Vc1): truA, tRNA pseudouridine synthase A (Q8U2C1; by sequence model)
- Pyrococcus horikoshii (strain ATCC 700860 / DSM 12428 / JCM 9974 / NBRC 100139 / OT-3): truA, tRNA pseudouridine synthase A (O58941; by sequence model)
- Ralstonia nicotianae (strain ATCC BAA-1114 / GMI1000) (Ralstonia solanacearum): truA, tRNA pseudouridine synthase A (Q8XXX8; by sequence model)
- Ralstonia pickettii (strain 12J): truA, tRNA pseudouridine synthase A (B2U6Z1; by sequence model)
- Rattus norvegicus (Rat): Pus1, Pseudouridylate synthase 1 homolog (Q4KM92; by similarity)
- Rhizobium leguminosarum bv. trifolii (strain WSM2304): truA, tRNA pseudouridine synthase A (B5ZN21; by sequence model)
- Rhizobium meliloti (strain 1021) (Ensifer meliloti) (Sinorhizobium meliloti): truA, tRNA pseudouridine synthase A (Q92SH4; by sequence model)
- Rhizorhabdus wittichii (strain DSM 6014 / CCUG 31198 / JCM 15750 / NBRC 105917 / EY 4224 / RW1) (Sphingomonas wittichii): truA, tRNA pseudouridine synthase A (A5VDL9; by sequence model)
- Rhodopirellula baltica (strain DSM 10527 / NCIMB 13988 / SH1): truA, tRNA pseudouridine synthase A (Q7TU07; by sequence model)
- Rhodopseudomonas palustris (strain ATCC BAA-98 / CGA009): truA, tRNA pseudouridine synthase A (P60352; by sequence model)
- Rhodopseudomonas palustris (strain BisA53): truA, tRNA pseudouridine synthase A (Q07TX2; by sequence model)
- Rhodopseudomonas palustris (strain BisB18): truA, tRNA pseudouridine synthase A (Q21B58; by sequence model)
- Rhodopseudomonas palustris (strain BisB5): truA, tRNA pseudouridine synthase A (Q13F20; by sequence model)
- Rhodopseudomonas palustris (strain HaA2): truA, tRNA pseudouridine synthase A (Q2J2C4; by sequence model)
- Rhodospirillum centenum (strain ATCC 51521 / SW): truA, tRNA pseudouridine synthase A (B6IPI0; by sequence model)
- Rhodospirillum rubrum (strain ATCC 11170 / ATH 1.1.1 / DSM 467 / LMG 4362 / NCIMB 8255 / S1): truA, tRNA pseudouridine synthase A (Q2RNZ9; by sequence model)
- Rickettsia africae (strain ESF-5): truA, tRNA pseudouridine synthase A (C3PLZ3; by sequence model)
- Rickettsia akari (strain Hartford): truA, tRNA pseudouridine synthase A (A8GQ80; by sequence model)
- Rickettsia bellii (strain OSU 85-389): truA, tRNA pseudouridine synthase A (A8GUM4; by sequence model)
- Rickettsia bellii (strain RML369-C): truA, tRNA pseudouridine synthase A (Q1RKH3; by sequence model)
- Rickettsia canadensis (strain McKiel): truA, tRNA pseudouridine synthase A (A8F079; by sequence model)
- Rickettsia conorii (strain ATCC VR-613 / Malish 7): truA, tRNA pseudouridine synthase A (Q92FZ9; by sequence model)
- Rickettsia felis (strain ATCC VR-1525 / URRWXCal2) (Rickettsia azadi): truA, tRNA pseudouridine synthase A (Q4UJT2; by sequence model)
- Rickettsia peacockii (strain Rustic): truA, tRNA pseudouridine synthase A (C4K2W2; by sequence model)
- Rickettsia prowazekii (strain Madrid E): truA, tRNA pseudouridine synthase A (Q9ZCA3; by sequence model)
- Rickettsia rickettsii (strain Iowa): truA, tRNA pseudouridine synthase A (B0BVL0; by sequence model)
- Rickettsia rickettsii (strain Sheila Smith): truA, tRNA pseudouridine synthase A (A8GU17; by sequence model)
- Rickettsia typhi (strain ATCC VR-144 / Wilmington): truA, tRNA pseudouridine synthase A (Q68VQ6; by sequence model)
- Rippkaea orientalis (strain PCC 8801 / RF-1) (Cyanothece sp. (strain PCC 8801)): truA, tRNA pseudouridine synthase A (B7K222; by sequence model)
- Roseiflexus castenholzii (strain DSM 13941 / HLO8): truA, tRNA pseudouridine synthase A (A7NR34; by sequence model)
- Roseiflexus sp. (strain RS-1): truA, tRNA pseudouridine synthase A (A5USG0; by sequence model)
- Roseobacter denitrificans (strain ATCC 33942 / OCh 114) (Erythrobacter sp. (strain OCh 114)) (Roseobacter denitrificans): truA, tRNA pseudouridine synthase A (Q168C1; by sequence model)
- Ruegeria pomeroyi (strain ATCC 700808 / DSM 15171 / DSS-3) (Silicibacter pomeroyi): truA, tRNA pseudouridine synthase A (Q5LNR0; by sequence model)
- Ruegeria sp. (strain TM1040) (Silicibacter sp.): truA, tRNA pseudouridine synthase A (Q1GE00; by sequence model)
- Ruminiclostridium cellulolyticum (strain ATCC 35319 / DSM 5812 / JCM 6584 / H10) (Clostridium cellulolyticum): truA, tRNA pseudouridine synthase A (B8I814; by sequence model)
- Salinibacter ruber (strain DSM 13855 / M31): truA, tRNA pseudouridine synthase A (Q2S4S9; by sequence model)
- Salmonella agona (strain SL483): truA, tRNA pseudouridine synthase A (B5EZQ2; by sequence model)
- Salmonella arizonae (strain ATCC BAA-731 / CDC346-86 / RSK2980): truA, tRNA pseudouridine synthase A (A9MJ57; by sequence model)
- Salmonella choleraesuis (strain SC-B67): truA, tRNA pseudouridine synthase A (Q57LY6; by sequence model)
- Salmonella dublin (strain CT_02021853): truA, tRNA pseudouridine synthase A (B5FPL2; by sequence model)
- Salmonella enteritidis PT4 (strain P125109): truA, tRNA pseudouridine synthase A (B5R349; by sequence model)
- Salmonella gallinarum (strain 287/91 / NCTC 13346): truA, tRNA pseudouridine synthase A (B5RCJ3; by sequence model)
- Salmonella heidelberg (strain SL476): truA, tRNA pseudouridine synthase A (B4TBN7; by sequence model)
- Salmonella newport (strain SL254): truA, tRNA pseudouridine synthase A (B4SZP0; by sequence model)
- Salmonella paratyphi A (strain AKU_12601): truA, tRNA pseudouridine synthase A (B5BCH8; by sequence model)
- Salmonella paratyphi A (strain ATCC 9150 / SARB42): truA, tRNA pseudouridine synthase A (Q5PCV6; by sequence model)
- Salmonella paratyphi B (strain ATCC BAA-1250 / SPB7): truA, tRNA pseudouridine synthase A (A9N476; by sequence model)
- Salmonella paratyphi C (strain RKS4594): truA, tRNA pseudouridine synthase A (C0PZZ5; by sequence model)
- Salmonella schwarzengrund (strain CVM19633): truA, tRNA pseudouridine synthase A (B4TQA4; by sequence model)
- Salmonella typhi: truA, tRNA pseudouridine synthase A (Q8Z500; by sequence model)
- Salmonella typhimurium (strain LT2 / SGSC1412 / ATCC 700720): truA, tRNA pseudouridine synthase A (Q8ZNB9; by sequence model)
- Shewanella amazonensis (strain ATCC BAA-1098 / SB2B): truA, tRNA pseudouridine synthase A (A1S7J9; by sequence model)
- Shewanella baltica (strain OS155 / ATCC BAA-1091): truA, tRNA pseudouridine synthase A (A3D666; by sequence model)
- Shewanella baltica (strain OS185): truA, tRNA pseudouridine synthase A (A6WQ04; by sequence model)
- Shewanella baltica (strain OS195): truA, tRNA pseudouridine synthase A (A9KTU7; by sequence model)
- Shewanella baltica (strain OS223): truA, tRNA pseudouridine synthase A (B8EEB7; by sequence model)
- Shewanella denitrificans (strain OS217 / ATCC BAA-1090 / DSM 15013): truA, tRNA pseudouridine synthase A (Q12P55; by sequence model)
- Shewanella frigidimarina (strain NCIMB 400): truA, tRNA pseudouridine synthase A (Q084R8; by sequence model)
- Shewanella halifaxensis (strain HAW-EB4): truA, tRNA pseudouridine synthase A (B0TKZ4; by sequence model)
- Shewanella loihica (strain ATCC BAA-1088 / PV-4): truA, tRNA pseudouridine synthase A (A3QFC4; by sequence model)
- Shewanella pealeana (strain ATCC 700345 / ANG-SQ1): truA, tRNA pseudouridine synthase A (A8H305; by sequence model)
- Shewanella piezotolerans (strain WP3 / JCM 13877): truA, tRNA pseudouridine synthase A (B8CPW5; by sequence model)
- Shewanella putrefaciens (strain CN-32 / ATCC BAA-453): truA, tRNA pseudouridine synthase A (A4Y879; by sequence model)
- Shewanella sediminis (strain HAW-EB3): truA, tRNA pseudouridine synthase A (A8FTU0; by sequence model)
- Shewanella sp. (strain ANA-3): truA, tRNA pseudouridine synthase A (A0KV94; by sequence model)
- Shewanella sp. (strain MR-4): truA, tRNA pseudouridine synthase A (Q0HKB3; by sequence model)
- Shewanella sp. (strain MR-7): truA, tRNA pseudouridine synthase A (Q0HWL5; by sequence model)
- Shewanella sp. (strain W3-18-1): truA, tRNA pseudouridine synthase A (A1RIB0; by sequence model)
- Shewanella woodyi (strain ATCC 51908 / MS32): truA, tRNA pseudouridine synthase A (B1KKN8; by sequence model)
- Shigella boydii serotype 18 (strain CDC 3083-94 / BS512): truA, tRNA pseudouridine synthase A (B2TWA0; by sequence model)
- Shigella boydii serotype 4 (strain Sb227): truA, tRNA pseudouridine synthase A (Q31YE0; by sequence model)
- Shigella dysenteriae serotype 1 (strain Sd197): truA, tRNA pseudouridine synthase A (Q32DL8; by sequence model)
- Shigella flexneri: truA, tRNA pseudouridine synthase A (Q83QR3; by sequence model)
- Shigella flexneri serotype 5b (strain 8401): truA, tRNA pseudouridine synthase A (Q0T2G7; by sequence model)
- Shigella sonnei (strain Ss046): truA, tRNA pseudouridine synthase A (Q3YZP3; by sequence model)
- Shouchella clausii (strain KSM-K16) (Alkalihalobacillus clausii): truA, tRNA pseudouridine synthase A (Q5WLN0; by sequence model)
- Sinorhizobium fredii (strain NBRC 101917 / NGR234): truA, tRNA pseudouridine synthase A (C3MF26; by sequence model)
- Sinorhizobium medicae (strain WSM419) (Ensifer medicae): truA, tRNA pseudouridine synthase A (A6U5I6; by sequence model)
- Solibacter usitatus (strain Ellin6076): truA, tRNA pseudouridine synthase A (Q01WL4; by sequence model)
- Solidesulfovibrio magneticus (strain ATCC 700980 / DSM 13731 / RS-1) (Desulfovibrio magneticus): truA, tRNA pseudouridine synthase A (C4XPZ9; by sequence model)
- Sphingopyxis alaskensis (strain DSM 13593 / LMG 18877 / RB2256) (Sphingomonas alaskensis): truA, tRNA pseudouridine synthase A (Q1GWK1; by sequence model)
- Spiroplasma kunkelii: truA, tRNA pseudouridine synthase A (P60353; by sequence model)
- Staphylococcus aureus (strain COL): truA, tRNA pseudouridine synthase A (Q5HDY9; by sequence model)
- Staphylococcus aureus (strain JH1): truA, tRNA pseudouridine synthase A (A6U3U4; by sequence model)
- Staphylococcus aureus (strain JH9): truA, tRNA pseudouridine synthase A (A5IV03; by sequence model)
- Staphylococcus aureus (strain MRSA252): truA, tRNA pseudouridine synthase A (Q6GEL6; by sequence model)
- Staphylococcus aureus (strain MSSA476): truA, tRNA pseudouridine synthase A (Q6G7A2; by sequence model)
- Staphylococcus aureus (strain MW2): truA, tRNA pseudouridine synthase A (Q8NVB7; by sequence model)
- Staphylococcus aureus (strain Mu3 / ATCC 700698): truA, tRNA pseudouridine synthase A (A7X5B5; by sequence model)
- Staphylococcus aureus (strain Mu50 / ATCC 700699): truA, tRNA pseudouridine synthase A (P65848; by sequence model)
- Staphylococcus aureus (strain N315): truA, tRNA pseudouridine synthase A (P65849; by sequence model)
- Staphylococcus aureus (strain NCTC 8325 / PS 47): truA, tRNA pseudouridine synthase A (Q2FW37; by sequence model)
- Staphylococcus aureus (strain Newman): truA, tRNA pseudouridine synthase A (A6QJ61; by sequence model)
- Staphylococcus aureus (strain USA300 / TCH1516): truA, tRNA pseudouridine synthase A (A8Z326; by sequence model)
- Staphylococcus aureus (strain USA300): truA, tRNA pseudouridine synthase A (Q2FES0; by sequence model)
- Staphylococcus aureus (strain bovine RF122 / ET3-1): truA, tRNA pseudouridine synthase A (Q2YYM7; by sequence model)
- Staphylococcus carnosus (strain TM300): truA, tRNA pseudouridine synthase A (B9DM46; by sequence model)
- Staphylococcus epidermidis (strain ATCC 12228 / FDA PCI 1200): truA, tRNA pseudouridine synthase A (Q8CML6; by sequence model)
- Staphylococcus epidermidis (strain ATCC 35984 / DSM 28319 / BCRC 17069 / CCUG 31568 / BM 3577 / RP62A): truA, tRNA pseudouridine synthase A (Q5HM30; by sequence model)
- Staphylococcus haemolyticus (strain JCSC1435): truA, tRNA pseudouridine synthase A (Q4L882; by sequence model)
- Staphylococcus saprophyticus subsp. saprophyticus (strain ATCC 15305 / DSM 20229 / NCIMB 8711 / NCTC 7292 / S-41): truA, tRNA pseudouridine synthase A (Q49ZD7; by sequence model)
- Stenotrophomonas maltophilia (strain K279a): truA, tRNA pseudouridine synthase A (B2FNZ6; by sequence model)
- Stenotrophomonas maltophilia (strain R551-3): truA, tRNA pseudouridine synthase A (B4SQV6; by sequence model)
- Streptococcus agalactiae serotype III (strain NEM316): truA, tRNA pseudouridine synthase A (Q8E7Q5; by sequence model)
- Streptococcus agalactiae serotype Ia (strain ATCC 27591 / A909 / CDC SS700): truA, tRNA pseudouridine synthase A (Q3K3S9; by sequence model)
- Streptococcus agalactiae serotype V (strain ATCC BAA-611 / 2603 V/R): truA, tRNA pseudouridine synthase A (Q8CX20; by sequence model)
- Streptococcus equi subsp. equi (strain 4047): truA, tRNA pseudouridine synthase A (C0M8L4; by sequence model)
- Streptococcus equi subsp. zooepidemicus (strain H70): truA, tRNA pseudouridine synthase A (C0MFQ1; by sequence model)
- Streptococcus equi subsp. zooepidemicus (strain MGCS10565): truA, tRNA pseudouridine synthase A (B4U545; by sequence model)
- Streptococcus gordonii (strain Challis / ATCC 35105 / BCRC 15272 / CH1 / DL1 / V288): truA, tRNA pseudouridine synthase A (A8AVB3; by sequence model)
- Streptococcus mutans serotype c (strain ATCC 700610 / UA159): truA, tRNA pseudouridine synthase A (Q8DWH1; by sequence model)
- Streptococcus pneumoniae (strain 70585): truA, tRNA pseudouridine synthase A (C1C8I7; by sequence model)
- Streptococcus pneumoniae (strain ATCC 700669 / Spain 23F-1): truA, tRNA pseudouridine synthase A (B8ZM12; by sequence model)
- Streptococcus pneumoniae (strain ATCC BAA-255 / R6): truA, tRNA pseudouridine synthase A (Q8CWQ1; by sequence model)
- Streptococcus pneumoniae (strain CGSP14): truA, tRNA pseudouridine synthase A (B2IRB1; by sequence model)
- Streptococcus pneumoniae (strain Hungary19A-6): truA, tRNA pseudouridine synthase A (B1ID11; by sequence model)
- Streptococcus pneumoniae (strain JJA): truA, tRNA pseudouridine synthase A (C1CFH9; by sequence model)
- Streptococcus pneumoniae (strain P1031): truA, tRNA pseudouridine synthase A (C1CLU3; by sequence model)
- Streptococcus pneumoniae (strain Taiwan19F-14): truA, tRNA pseudouridine synthase A (C1CSL6; by sequence model)
- Streptococcus pneumoniae serotype 19F (strain G54): truA, tRNA pseudouridine synthase A (B5E6N8; by sequence model)
- Streptococcus pneumoniae serotype 2 (strain D39 / NCTC 7466): truA, tRNA pseudouridine synthase A (Q04JF7; by sequence model)
- Streptococcus pneumoniae serotype 4 (strain ATCC BAA-334 / TIGR4): truA, tRNA pseudouridine synthase A (Q97PL0; by sequence model)
- Streptococcus pyogenes serotype M1: truA, tRNA pseudouridine synthase A (P65850; by sequence model)
- Streptococcus pyogenes serotype M12 (strain MGAS2096): truA, tRNA pseudouridine synthase A (Q1J9W8; by sequence model)
- Streptococcus pyogenes serotype M12 (strain MGAS9429): truA, tRNA pseudouridine synthase A (Q1JK16; by sequence model)
- Streptococcus pyogenes serotype M18 (strain MGAS8232): truA, tRNA pseudouridine synthase A (P65851; by sequence model)
- Streptococcus pyogenes serotype M2 (strain MGAS10270): truA, tRNA pseudouridine synthase A (Q1JF09; by sequence model)
- Streptococcus pyogenes serotype M28 (strain MGAS6180): truA, tRNA pseudouridine synthase A (Q48RE4; by sequence model)
- Streptococcus pyogenes serotype M3 (strain ATCC BAA-595 / MGAS315): truA, tRNA pseudouridine synthase A (P0DD46; by sequence model)
- Streptococcus pyogenes serotype M3 (strain SSI-1): truA, tRNA pseudouridine synthase A (P0DD47; by sequence model)
- Streptococcus pyogenes serotype M4 (strain MGAS10750): truA, tRNA pseudouridine synthase A (Q1J4W4; by sequence model)
- Streptococcus pyogenes serotype M49 (strain NZ131): truA, tRNA pseudouridine synthase A (B5XIG6; by sequence model)
- Streptococcus pyogenes serotype M5 (strain Manfredo): truA, tRNA pseudouridine synthase A (A2RCK6; by sequence model)
- Streptococcus pyogenes serotype M6 (strain ATCC BAA-946 / MGAS10394): truA, tRNA pseudouridine synthase A (Q5XA03; by sequence model)
- Streptococcus sanguinis (strain SK36): truA, tRNA pseudouridine synthase A (A3CQB8; by sequence model)
- Streptococcus suis (strain 05ZYH33): truA, tRNA pseudouridine synthase A (A4VT40; by sequence model)
- Streptococcus suis (strain 98HAH33): truA, tRNA pseudouridine synthase A (A4VZC6; by sequence model)
- Streptococcus thermophilus (strain ATCC BAA-250 / LMG 18311): truA, tRNA pseudouridine synthase A (Q5M6C9; by sequence model)
- Streptococcus thermophilus (strain ATCC BAA-491 / LMD-9): truA, tRNA pseudouridine synthase A (Q03MR4; by sequence model)
- Streptococcus thermophilus (strain CNRZ 1066): truA, tRNA pseudouridine synthase A (Q5M1T6; by sequence model)
- Streptococcus uberis (strain ATCC BAA-854 / 0140J): truA, tRNA pseudouridine synthase A (B9DTJ0; by sequence model)
- Streptomyces avermitilis (strain ATCC 31267 / DSM 46492 / JCM 5070 / NBRC 14893 / NCIMB 12804 / NRRL 8165 / MA-4680): truA, tRNA pseudouridine synthase A (Q82DM1; by sequence model)
- Streptomyces coelicolor (strain ATCC BAA-471 / A3(2) / M145): truA, tRNA pseudouridine synthase A (O86776; by sequence model)
- Streptomyces griseus subsp. griseus (strain JCM 4626 / CBS 651.72 / NBRC 13350 / KCC S-0626 / ISP 5235): truA, tRNA pseudouridine synthase A (B1W3X8; by sequence model)
- Synechococcus sp. (strain ATCC 27144 / PCC 6301 / SAUG 1402/1) (Anacystis nidulans): truA, tRNA pseudouridine synthase A (O24712; by sequence model)
- Synechococcus sp. (strain CC9605): truA, tRNA pseudouridine synthase A (Q3AMQ5; by sequence model)
- Synechococcus sp. (strain CC9902): truA, tRNA pseudouridine synthase A (Q3AW68; by sequence model)
- Synechocystis sp. (strain ATCC 27184 / PCC 6803 / Kazusa): truA, tRNA pseudouridine synthase A (P73295; by sequence model)
- Syntrophomonas wolfei subsp. wolfei (strain DSM 2245B / Goettingen): truA, tRNA pseudouridine synthase A (Q0AUL4; by sequence model)
- Syntrophotalea carbinolica (strain DSM 2380 / NBRC 103641 / GraBd1) (Pelobacter carbinolicus): truA, tRNA pseudouridine synthase A (Q3A3B5; by sequence model)
- Thermoanaerobacter pseudethanolicus (strain ATCC 33223 / 39E) (Clostridium thermohydrosulfuricum): truA, tRNA pseudouridine synthase A (B0KCN3; by sequence model)
- Thermoanaerobacter sp. (strain X514): truA, tRNA pseudouridine synthase A (B0K5S6; by sequence model)
- Thermococcus gammatolerans (strain DSM 15229 / JCM 11827 / EJ3): truA, tRNA pseudouridine synthase A (C5A7E9; by sequence model)
- Thermococcus kodakarensis (strain ATCC BAA-918 / JCM 12380 / KOD1) (Pyrococcus kodakaraensis (strain KOD1)): truA, tRNA pseudouridine synthase A (Q5JI92; by sequence model)
- Thermococcus onnurineus (strain NA1): truA, tRNA pseudouridine synthase A (B6YTJ2; by sequence model)
- Thermococcus sibiricus (strain DSM 12597 / MM 739): truA, tRNA pseudouridine synthase A (C6A238; by sequence model)
- Thermodesulfovibrio yellowstonii (strain ATCC 51303 / DSM 11347 / YP87): truA, tRNA pseudouridine synthase A (B5YGE4; by sequence model)
- Thermoplasma acidophilum (strain ATCC 25905 / DSM 1728 / JCM 9062 / NBRC 15155 / AMRC-C165): truA, tRNA pseudouridine synthase A (Q9HJN5; by sequence model)
- Thermoplasma volcanium (strain ATCC 51530 / DSM 4299 / JCM 9571 / NBRC 15438 / GSS1): truA, tRNA pseudouridine synthase A (Q979R4; by sequence model)
- Thermosipho africanus (strain TCF52B): truA, tRNA pseudouridine synthase A (B7IHS2; by sequence model)
- Thermosipho melanesiensis (strain DSM 12029 / CIP 104789 / BI429): truA, tRNA pseudouridine synthase A (A6LLJ7; by sequence model)
- Thermosynechococcus vestitus (strain NIES-2133 / IAM M-273 / BP-1): truA, tRNA pseudouridine synthase A (Q8CWM6; by sequence model)
- Thermotoga maritima (strain ATCC 43589 / DSM 3109 / JCM 10099 / NBRC 100826 / MSB8): truA, tRNA pseudouridine synthase A (Q9X1R0; by sequence model)
- Thermotoga neapolitana (strain ATCC 49049 / DSM 4359 / NBRC 107923 / NS-E): truA, tRNA pseudouridine synthase A (B9K8Q0; by sequence model)
- Thermotoga petrophila (strain ATCC BAA-488 / DSM 13995 / JCM 10881 / RKU-1): truA, tRNA pseudouridine synthase A (A5IM09; by sequence model)
- Thermotoga sp. (strain RQ2): truA, tRNA pseudouridine synthase A (B1LB83; by sequence model)
- Thermus thermophilus (strain ATCC 27634 / DSM 579 / HB8): truA, tRNA pseudouridine synthase A (Q5SHU9; by sequence model)
- Thermus thermophilus (strain ATCC BAA-163 / DSM 7039 / HB27): truA, tRNA pseudouridine synthase A (Q72I65; by sequence model)
- Thiobacillus denitrificans (strain ATCC 25259 / T1): truA, tRNA pseudouridine synthase A (Q3SHL7; by sequence model)
- Tolumonas auensis (strain DSM 9187 / NBRC 110442 / TA 4): truA, tRNA pseudouridine synthase A (C4LF13; by sequence model)
- Treponema denticola (strain ATCC 35405 / DSM 14222 / CIP 103919 / JCM 8153 / KCTC 15104): truA, tRNA pseudouridine synthase A (Q73KE3; by sequence model)
- Treponema pallidum (strain DSM 117211 / Nichols): truA, tRNA pseudouridine synthase A (O83802; by sequence model)
- Treponema pallidum subsp. pallidum (strain SS14): truA, tRNA pseudouridine synthase A (B2S468; by sequence model)
- Tropheryma whipplei (strain TW08/27) (Whipple's bacillus): truA, tRNA pseudouridine synthase A (Q820Z2; by sequence model)
- Tropheryma whipplei (strain Twist) (Whipple's bacillus): truA, tRNA pseudouridine synthase A (Q83G11; by sequence model)
- Ureaplasma parvum serovar 3 (strain ATCC 27815 / 27 / NCTC 11736): truA, tRNA pseudouridine synthase A (B1AJH7; by sequence model)
- Ureaplasma parvum serovar 3 (strain ATCC 700970): truA, tRNA pseudouridine synthase A (Q9PPV4; by sequence model)
- Ureaplasma urealyticum serovar 10 (strain ATCC 33699 / Western): truA, tRNA pseudouridine synthase A (B5ZC44; by sequence model)
- Variovorax paradoxus (strain S110): truA, tRNA pseudouridine synthase A (C5CSH0; by sequence model)
- Verminephrobacter eiseniae (strain EF01-2): truA, tRNA pseudouridine synthase A (A1WSF3; by sequence model)
- Vibrio atlanticus (strain LGP32) (Vibrio splendidus (strain Mel32)): truA, tRNA pseudouridine synthase A (B7VL84; by sequence model)
- Vibrio campbellii (strain ATCC BAA-1116): truA, tRNA pseudouridine synthase A (A7MS76; by sequence model)
- Vibrio cholerae serotype O1 (strain ATCC 39315 / El Tor Inaba N16961): truA, tRNA pseudouridine synthase A (Q9KTA4; by sequence model)
- Vibrio cholerae serotype O1 (strain ATCC 39541 / Classical Ogawa 395 / O395): truA, tRNA pseudouridine synthase A (A5F2T4; by sequence model)
- Vibrio cholerae serotype O1 (strain M66-2): truA, tRNA pseudouridine synthase A (C3LTP7; by sequence model)
- Vibrio parahaemolyticus serotype O3:K6 (strain RIMD 2210633): truA, tRNA pseudouridine synthase A (Q87MP1; by sequence model)
- Vibrio vulnificus (strain CMCP6): truA, tRNA pseudouridine synthase A (Q8CWK3; by sequence model)
- Vibrio vulnificus (strain YJ016): truA, tRNA pseudouridine synthase A (Q7M7J4; by sequence model)
- Wigglesworthia glossinidia brevipalpis: truA, tRNA pseudouridine synthase A (Q8D2P5; by sequence model)
- Wolbachia pipientis subsp. Culex pipiens (strain wPip): truA, tRNA pseudouridine synthase A (B3CMC1; by sequence model)
- Wolbachia pipientis wMel: truA, tRNA pseudouridine synthase A (Q73G93; by sequence model)
- Wolbachia sp. subsp. Drosophila simulans (strain wRi): truA, tRNA pseudouridine synthase A (C0R4F9; by sequence model)
- Wolinella succinogenes (strain ATCC 29543 / DSM 1740 / CCUG 13145 / JCM 31913 / LMG 7466 / NCTC 11488 / FDC 602W) (Vibrio succinogenes): truA, tRNA pseudouridine synthase A (Q7M9U3; by sequence model)
- Xanthobacter versatilis: truA, tRNA pseudouridine synthase A (A7IKI9; by sequence model)
- Xanthomonas campestris pv. campestris (strain 8004): truA, tRNA pseudouridine synthase A (Q4UWD5; by sequence model)
- Xanthomonas campestris pv. campestris (strain ATCC 33913 / DSM 3586 / NCPPB 528 / LMG 568 / P 25): truA, tRNA pseudouridine synthase A (Q8P7R5; by sequence model)
- Xanthomonas campestris pv. campestris (strain B100): truA, tRNA pseudouridine synthase A (B0RR81; by sequence model)
- Xanthomonas citri pv. citri (strain 306): truA, tRNA pseudouridine synthase A (Q8PJ25; by sequence model)
- Xanthomonas euvesicatoria pv. vesicatoria (strain 85-10) (Xanthomonas campestris pv. vesicatoria): truA, tRNA pseudouridine synthase A (Q3BRL0; by sequence model)
- Xanthomonas oryzae pv. oryzae (strain KACC10331 / KXO85): truA, tRNA pseudouridine synthase A (Q5GXR2; by sequence model)
- Xanthomonas oryzae pv. oryzae (strain MAFF 311018): truA, tRNA pseudouridine synthase A (Q2P0T9; by sequence model)
- Xanthomonas oryzae pv. oryzae (strain PXO99A): truA, tRNA pseudouridine synthase A (B2SVP0; by sequence model)
- Xenopus laevis (African clawed frog): pusl1, tRNA pseudouridine synthase-like 1 (Q6GQ53; physiological direction left-to-right; by similarity)
- Xylella fastidiosa (strain 9a5c): truA, tRNA pseudouridine synthase A (Q9PDK6; by sequence model)
- Xylella fastidiosa (strain M12): truA, tRNA pseudouridine synthase A (B0U6K4; by sequence model)
- Xylella fastidiosa (strain M23): truA, tRNA pseudouridine synthase A (B2I9J0; by sequence model)
- Xylella fastidiosa (strain Temecula1 / ATCC 700964): truA, tRNA pseudouridine synthase A (Q87DS1; by sequence model)
- Yersinia pestis: truA, tRNA pseudouridine synthase A (Q8ZD27; by sequence model)
- Yersinia pseudotuberculosis serotype I (strain IP32953): truA, tRNA pseudouridine synthase A (Q668W9; by sequence model)
- Yersinia pseudotuberculosis serotype O:1b (strain IP 31758): truA, tRNA pseudouridine synthase A (A7FGM1; by sequence model)
- Zymomonas mobilis subsp. mobilis (strain ATCC 31821 / ZM4 / CP4): truA, tRNA pseudouridine synthase A (Q9REQ0; by sequence model)

Literature: PMID:17466622, PMID:10625422
